Pathway: glycine biosynthesis
Organism: Nitrosomonas eutropha (strain DSM 101675 / C91 / Nm57)

Class: Amino-acid biosynthesis

Sub-pathway: glycine from L-serine
Step 1 of 1: Serine hydroxymethyltransferase, gene glyA (Neut_1552), UniProt Q0AFT6, EC 2.1.2.1
  (6R)-5,10-methylene-5,6,7,8-tetrahydrofolate + glycine + H2O = (6S)-5,6,7,8-tetrahydrofolate + L-serine [RHEA:15481]
  Cofactors: pyridoxal 5'-phosphate
  Location: Cytoplasm
  Evidence for the pathway: by sequence model
